Pathway figure: Summary of myocardial cellular effects and the injury response induced by doxorubicin
Paper: Doxorubicin-Induced Cardiomyopathy in Children. Trevi R. Mancilla, et al. Compr Physiol. ;9(3):905-931. PMC7000168, Figure 1
Possible Homo sapiens genes, matched automatically to the figure's text: BRCA2, NFAT5, GATA4, MTOR, MMP1, CASP3, FAS, TLR2, TLR4

Caption: Summary of myocardial cellular effects and the injury response induced by doxorubicin. Color key—blue: absence abrogates cardiac dysfunction or protects from apoptosis. Green: Inhibition of pathway or downregulation of expression. Yellow: Mediates apoptotic response. Red: Expression increases or enhances cardiac dysfunction. Orange: Absence enhances cardiac dysfunction. (Interestingly, p53 both increases in expression, while global knockdown abrogates the cardiotoxic response.) Adapted from Lindsey et al. ().
